iCstrKCNa01FB23 (BioModels MODEL2304270005): Xylene degradation
Organism: Corynebacterium striatum
3 reactions and 1 gene.

1. Methylmalonate-semialdehyde dehydrogenase (propanol), EC 1.2.1.87
   CoA + NAD+ + Propanal <-> H+ + NADH + Propanoyl-CoA  (cytosol)

2. 2-oxopent-4-enoate hydratase, EC 4.2.1.80
   H2O + 2-Oxopent-4-enoate -> 4-Hydroxy-2-oxopentanoate  (cytosol)
   Genes: WP_086890503

3. HOPNTAL3, EC 4.1.3.39
   4-Hydroxy-2-oxopentanoate -> Acetaldehyde + Pyruvate  (cytosol)